Arginine and proline metabolism in Papiliotrema laurentii
Subsystem of papla-GEM, a genome-scale metabolic model of Papiliotrema laurentii. It holds 25 reactions and 19 genes.

reaction | equation | compartment | EC | gene rule | PMID
adenosylmethionine decarboxylase | H+ + S-adenosyl-L-methionine => CO2 + S-adenosylmethioninamine | cytoplasm | 4.1.1.50 | PAPLA_04615 | -
spermidine synthase | putrescine + S-adenosylmethioninamine => 5'-S-methyl-5'-thioadenosine + H+ + spermidine | cytoplasm | 2.5.1.16 | PAPLA_00423 or PAPLA_04405 | -
spermine synthase | S-adenosylmethioninamine + spermidine => 5'-S-methyl-5'-thioadenosine + H+ + spermine | cytoplasm | 2.5.1.22 | PAPLA_00423 or PAPLA_04405 | -
poylamine oxidase | H2O + oxygen + spermine => 3-aminopropanal + hydrogen peroxide + spermidine | cytoplasm | 1.5.3.17 | PAPLA_00514 | -
aldehyde dehydrogenase (acetylaldehyde, NAD) | acetaldehyde + H2O + NAD => acetate + 2 H+ + NADH | mitochondrion | 1.2.1.5 | PAPLA_00036 or PAPLA_01760 or PAPLA_02435 or PAPLA_03515 or PAPLA_04152 or PAPLA_04722 or PAPLA_05667 | -
aldehyde dehydrogenase (acetylaldehyde, NADP) | acetaldehyde + H2O + NADP(+) => acetate + 2 H+ + NADPH | mitochondrion | 1.2.1.5 | PAPLA_00036 or PAPLA_01760 or PAPLA_02435 or PAPLA_03515 or PAPLA_04152 or PAPLA_04722 or PAPLA_05667 | -
aldehyde dehydrogenase (indole-3-acetaldehyde, NAD) | H2O + indol-3-ylacetaldehyde + NAD => 2 H+ + indole-3-acetate + NADH | mitochondrion | 1.2.1.5 | PAPLA_00036 or PAPLA_01760 or PAPLA_02435 or PAPLA_03515 or PAPLA_04152 or PAPLA_04722 or PAPLA_05667 | -
aldehyde dehydrogenase (indole-3-acetaldehyde, NADP) | H2O + indol-3-ylacetaldehyde + NADP(+) => 2 H+ + indole-3-acetate + NADPH | mitochondrion | 1.2.1.5 | PAPLA_00036 or PAPLA_01760 or PAPLA_02435 or PAPLA_03515 or PAPLA_04152 or PAPLA_04722 or PAPLA_05667 | -
Aminobutyraldehyde dehydrogenase | 4-aminobutanal + H2O + NAD => gamma-aminobutyrate + 2 H+ + NADH | mitochondrion | 1.2.1.5 | PAPLA_00036 or PAPLA_01760 or PAPLA_02435 or PAPLA_03515 or PAPLA_04152 or PAPLA_04722 or PAPLA_05667 | -
arginase | H2O + L-arginine => ornithine + urea | cytoplasm | 3.5.3.1 | PAPLA_00420 | -
ornithine decarboxylase | H+ + ornithine => CO2 + putrescine | cytoplasm | 4.1.1.17 | PAPLA_03730 | -
ornithine transaminase | 2-oxoglutarate + ornithine => L-glutamate + L-glutamic 5-semialdehyde | cytoplasm | 2.6.1.13 | PAPLA_04295 | -
aspartate transaminase | 2-oxoglutarate + L-aspartate <=> L-glutamate + oxaloacetate | cytoplasm | 2.6.1.1 | PAPLA_05474 or PAPLA_05606 | -
glutamate 5-kinase | ATP + L-glutamate => ADP + L-gamma-glutamyl phosphate | cytoplasm | 2.7.2.11 | - | -
glutamate-5-semialdehyde dehydrogenase | H+ + L-gamma-glutamyl phosphate + NADPH => L-glutamic 5-semialdehyde + NADP(+) + phosphate | cytoplasm | 1.2.1.41 | PAPLA_04838 | -
aldehyde dehydrogenase (acetaldehyde, NADP) | acetaldehyde + H2O + NADP(+) => acetate + 2 H+ + NADPH | cytoplasm | 1.2.1.4 | PAPLA_01760 or PAPLA_02435 or PAPLA_03515 or PAPLA_04152 or PAPLA_04722 or PAPLA_05667 | -
aldehyde dehydrogenase (indole-3-acetaldehyde, NADP) | H2O + indol-3-ylacetaldehyde + NADP(+) => 2 H+ + indole-3-acetate + NADPH | cytoplasm | 1.2.1.4 | PAPLA_01760 or PAPLA_02435 or PAPLA_03515 or PAPLA_04152 or PAPLA_04722 or PAPLA_05667 | -
L-erythro-4-hydroxyglutamate:2-oxoglutarate aminotransferase | 2-oxoglutarate + erythro-4-hydroxy-L-glutamic acid => 4-hydroxy-2-oxoglutarate + L-glutamate | cytoplasm | 2.6.1.1 | PAPLA_05474 or PAPLA_05606 | -
L-hydroxyproline reductase (NADP) | 1-pyrroline-3-hydroxy-5-carboxylic acid + 2 H+ + NADPH => L-proline + NADP(+) | cytoplasm | 1.5.1.2 | PAPLA_05909 | -
pyrroline-5-carboxylate reductase | 1-pyrroline-5-carboxylate + 2 H+ + NADPH => L-proline + NADP(+) | cytoplasm | 1.5.1.2 | PAPLA_05909 | -
aspartate transaminase | L-glutamate + oxaloacetate => 2-oxoglutarate + L-aspartate | mitochondrion | 2.6.1.1 | PAPLA_05055 or PAPLA_05474 or PAPLA_05606 | -
L-erythro-4-hydroxyglutamate:2-oxoglutarate aminotransferase | 2-oxoglutarate + erythro-4-hydroxy-L-glutamic acid => 4-hydroxy-2-oxoglutarate + L-glutamate | mitochondrion | 2.6.1.1 | PAPLA_05055 or PAPLA_05474 or PAPLA_05606 | -
aspartate transaminase | 2-oxoglutarate + L-aspartate <=> L-glutamate + oxaloacetate | peroxisome | 2.6.1.1 | PAPLA_05474 or PAPLA_05606 | -
tyrosine transaminase | 3-(4-hydroxyphenyl)pyruvate + L-glutamate => 2-oxoglutarate + L-tyrosine | peroxisome | 2.6.1.1 | PAPLA_05474 or PAPLA_05606 | -
L-erythro-4-hydroxyglutamate:2-oxoglutarate aminotransferase | 2-oxoglutarate + erythro-4-hydroxy-L-glutamic acid => 4-hydroxy-2-oxoglutarate + L-glutamate | peroxisome | 2.6.1.1 | PAPLA_05474 or PAPLA_05606 | -

Genes: PAPLA_04615, PAPLA_01760, PAPLA_02435, PAPLA_03515, PAPLA_04152, PAPLA_04722, PAPLA_05667, PAPLA_00036, PAPLA_00420, PAPLA_05474, PAPLA_05606, PAPLA_05055, PAPLA_04838, PAPLA_05909, PAPLA_03730, PAPLA_04295, PAPLA_00514, PAPLA_00423, PAPLA_04405